Organism: Legionella pneumophila (strain Corby)

Member: 2-dehydro-3-deoxyphosphooctonate aldolase, gene kdsA (LPC_0649), UniProt A5IB80, EC 2.5.1.55
  D-arabinose 5-phosphate + phosphoenolpyruvate + H2O = 3-deoxy-alpha-D-manno-2-octulosonate-8-phosphate + phosphate [RHEA:14053]
  Location: Cytoplasm
  Evidence for the pathway: by sequence model
Member: 3-deoxy-manno-octulosonate cytidylyltransferase, gene kdsB (LPC_1373), UniProt A5ID77, EC 2.7.7.38
  3-deoxy-alpha-D-manno-oct-2-ulosonate + CTP = CMP-3-deoxy-beta-D-manno-octulosonate + diphosphate [RHEA:23448]
  Location: Cytoplasm
  Evidence for the pathway: by sequence model

Pathway: lipopolysaccharide biosynthesis (bacterial outer membrane biogenesis) in Legionella pneumophila (strain Corby).
